Caption: Conversion of nitrogen in waste products. Log scale expression of transcripts for enzymes involved in the synthesis of nitrogen waste products in A. aegypti MTs. In general, in the classical urea cycle, transcripts are lower in larvae compared to adults, with the exception of argininosuccinate lyase. In the alternative urea pathway, transcripts are higher in larvae compared to adults with the exception of allantoicase. Shown is the log scale transcript expression of each transporter we found to be expressed, larvae in red, adults in blue.
Paper: RNA-Seq Comparison of Larval and Adult Malpighian Tubules of the Yellow Fever Mosquito Aedes aegypti Reveals Life Stage-Specific Changes in Renal Function. Yiyi Li, et al. Front Physiol. 2017;8:283. PMC5422481, F3
Pathway figure: Conversion of nitrogen in waste products
